# MalR - Sphingomonadales

Organism: Sphingomonadales
Source: RegPrecise 3
Regulator type: Transcription factor
Genomes: Novosphingobium aromaticivorans DSM 12444 (6 genes); Erythrobacter litoralis HTCC2594 (3 genes); Sphingopyxis alaskensis RB2256 (6 genes)
Most common sites: TATGGCATACGTATACTATG, CATAGTATACGTATGCCATA, CATCACATTCGTATGCGTCT, GATCGTATACGTATGTTTGT, CCACGTATTCGTATACGCAA, GATTCGATGCGTATACGTAT

Regulated gene orthologs, most conserved first:
- malR (Transcriptional regulator of maltose utilization, LacI family): 2 of 3 genomes (Saro_1887, ELI_03155)
- omp(Mal) (Predicted maltose-specific TonB-dependent receptor): 2 of 3 genomes (Saro_1888, Sala_0181)
- thl (tryptophan halogenase, putative): 2 of 3 genomes (Saro_1889, Sala_0182)
- malY (Maltodextrin glucosidase (EC 3.2.1.20)): 2 of 3 genomes (Saro_1890, Sala_0183)
- malZ (Maltodextrin glucosidase (EC 3.2.1.20)): 2 of 3 genomes (Saro_1891, Sala_0184)
- malX (Maltodextrin glucosidase (EC 3.2.1.20)): 2 of 3 genomes (Saro_1892, Sala_0185)
- malT (Predicted maltose transporter MalT): 2 of 3 genomes (ELI_03150, Sala_0596)
- amy (1,4-alpha-glucan branching enzyme (EC 2.4.1.18)): 1 of 3 genomes (ELI_03145)

Biological process: Maltose utilization
Effector: Maltose
Regulator family: LacI
